OR2L2 (olfactory receptor, family 2, subfamily L, member 2)
Signalling relations curated in SPIKE. Organism: Homo sapiens.

Member of: Olfactory receptors-F2 (family)